# C4a-C8x:O4a+*-*+C8y:N1b-N5x; C6a-C8y:O6a+*-*+C8y:C8y+O6a-C8y+O1a; N1b-N5x:*-*:C4a+C8y-C8x+C8y
KEGG reaction class RC01238 (atom-type changes at the reaction centre, the different atoms and the matched atoms)

[Substrate-product pairs]
Formylanthranilate / Quinoline-3,4-diol

[Reactions]
Quinoline-3,4-diol + Oxygen <=> Formylanthranilate + CO (R04915)
